AminoAcids tRNA in an unnamed organism
Subsystem of plata_orig_xml (BioModels MODEL2408040005), a genome-scale metabolic model of an unnamed organism. It holds 39 reactions and 76 genes.

1. Alanine-tRNA ligase (ALATRS), EC 6.1.1.7
   L_Alanine + ATP + tRNA_Ala → L Alanyl tRNA Ala + AMP + Diphosphate  (cytoplasm)
   Genes: PF13_0354

2. Cysteine-tRNA ligase (CYSTRS), EC 6.1.1.16
   ATP + L_Cysteine + tRNA_Cys → AMP + L Cysteinyl tRNA Cys + Diphosphate  (cytoplasm)
   Genes: PF10_0149

3. Histidine-tRNA ligase (HISTRS), EC 6.1.1.21
   ATP + L_Histidine + tRNA_His → AMP + L Histidyl tRNA His + Diphosphate  (cytoplasm)
   Genes: PF14_0428

4. Threonine-tRNA ligase (THRTRS), EC 6.1.1.3
   ATP + L_Threonine + tRNA_Thr → AMP + Diphosphate + L Threonyl tRNA Thr  (cytoplasm)
   Genes: PF11_0270

5. trna_ala
   tRNA_Ala ⇌  (cytoplasm)
   Genes: (PF3D7_0411500) or (PF3D7_0620800) or (PF3D7_0702700)

6. trna_asp
   tRNA_Asp ⇌  (cytoplasm)
   Genes: PF3D7_0714700

7. trna_cys
   tRNA_Cys ⇌  (cytoplasm)
   Genes: PF3D7_1370100

8. trna_gly
   tRNA_Gly ⇌  (cytoplasm)
   Genes: (PF3D7_1103200) or (PF3D7_1370200)

9. trna_his
   tRNA_His ⇌  (cytoplasm)
   Genes: PF3D7_0706900

10. trna_ile
   tRNA_Ile ⇌  (cytoplasm)
   Genes: (PF3D7_0312700) or (PF3D7_0410200)

11. trna_leu
   tRNA_Leu ⇌  (cytoplasm)
   Genes: (PF3D7_0510600) or (PF3D7_0527800) or (PF3D7_0620900) or (PF3D7_0714800) or (PF3D7_1103300)

12. trna_lys
   tRNA_Lys ⇌  (cytoplasm)
   Genes: (PF3D7_0707100) or (PF3D7_0707000)

13. trna_pro
   tRNA_Pro ⇌  (cytoplasm)
   Genes: (PF3D7_1216800) or (PF3D7_1418400) or (PF3D7_1339200)

14. trna_secys
   tRNA_SeCys ⇌  (cytoplasm)
   Genes: PF3D7_1438200

15. trna_ser
   tRNA_Ser ⇌  (cytoplasm)
   Genes: (PF3D7_0410100) or (PF3D7_0621600) or (PF3D7_0714900) or (PF3D7_1337600)

16. trna_thr
   tRNA_Thr ⇌  (cytoplasm)
   Genes: (PF3D7_0706800) or (PF3D7_0730700) or (PF3D7_1355400)

17. trna_tyr
   tRNA_Tyr ⇌  (cytoplasm)
   Genes: PF3D7_0702800

18. trna_val
   tRNA_Val ⇌  (cytoplasm)
   Genes: (PF3D7_0312600) or (PF3D7_0730600) or (PF3D7_1251900)

19. trna_arg
   tRNA_Arg ⇌  (cytoplasm)
   Genes: (PF3D7_0529600) or (PF3D7_1370000) or (PF3D7_1369800) or (PF3D7_1341000)

20. trna_met
   tRNA_Met ⇌  (cytoplasm)
   Genes: (PF3D7_1438300) or (PF3D7_1339100)

21. trna_asn
   tRNA_Asn ⇌  (cytoplasm)
   Genes: PF3D7_0403000

22. trna_gln
   tRNA_Gln ⇌  (cytoplasm)
   Genes: PF3D7_0203500

23. trna_glu
   tRNA_Glu ⇌  (cytoplasm)
   Genes: (PF3D7_0411600) or (PF3D7_0527700) or (PF3D7_1252000)

24. trna_phe
   tRNA_Phe ⇌  (cytoplasm)
   Genes: PF3D7_0514400

25. trna_trp
   tRNA_Trp ⇌  (cytoplasm)
   Genes: PF3D7_1369900

26. Arginyl-tRNA synthetase (ARGTRS), EC 6.1.1.19
   L_Arginine + ATP + tRNA_Arg → AMP + Diphosphate + argtrna  (cytoplasm)
   Genes: (PFL0900c) or (PFI0680c)

27. Tryptophanyl-tRNA synthetase (TRPTRS), EC 6.1.1.2
   ATP + tRNA_Trp + L_Tryptophan → AMP + Diphosphate + trptrna  (cytoplasm)
   Genes: (PF13_0205) or (PFL2485c)

28. PSTK, EC 2.7.1.164
   ATP + L Seryl tRNA Sec ⇌ ADP + psertrna_sec  (cytoplasm)
   Genes: PFA0185w

29. Selenocysteine synthase (SELCYSS), EC 2.9.1.1
   H2O + Selenophosphate + psertrna_sec → 2 Phosphate + sectrna  (cytoplasm)
   Genes: (PFL0255c) and (PFF1425w)

30. Glutamyl-tRNA synthetase (GLUTRS), EC 6.1.1.17
   ATP + L_Glutamate + tRNA_Glu → AMP + L Glutamyl tRNA Glu + Diphosphate  (cytoplasm)
   Genes: (MAL13P1_281) or (PF13_0257)

31. GLNGLU, EC 6.3.5.7
   ADP + L_Glutamate + Phosphate + glntrna ⇌ ATP + L_Glutamine + L Glutamyl tRNA Glu  (cytoplasm)
   Genes: (PFD0780w) and (PFF1395c)

32. Glutaminyl-tRNA synthetase (GLNTRS), EC 6.1.1.18
   ATP + L_Glutamine + tRNA_Gln → AMP + Diphosphate + glntrna  (cytoplasm)
   Genes: PF13_0170

33. Methionyl-tRNA synthetase (METTRS), EC 6.1.1.10
   ATP + L_Methionine + tRNA_Met → AMP + L Methionyl tRNA Met + Diphosphate  (cytoplasm)
   Genes: (PF10_0053) or (PF10_0340)

34. Asparaginyl-tRNA synthetase (ASNTRS), EC 6.1.1.22
   L_Asparagine + ATP + tRNA_Asn → AMP + Diphosphate + asntrna  (cytoplasm)
   Genes: (PFB0525w) or (PFE0475w)

35. Phenylalanyl-tRNA synthetase (PHETRS), EC 6.1.1.20
   ATP + L_Phenylalanine + tRNA_Phe → AMP + Diphosphate + phetrna  (cytoplasm)
   Genes: ((PF11_0051) and (PFL1540c)) or (PFA0480w) or (PFF0180w)

36. Prolyl-tRNA synthetase (PROTRS), EC 6.1.1.15
   ATP + L_Proline + tRNA_Pro → AMP + Diphosphate + protrna  (cytoplasm)
   Genes: (PFI1240c) or (PFL0670c)

37. Aspartyl-tRNA synthetase (ASPTRS), EC 6.1.1.12
   L_Aspartate + ATP + tRNA_Asp → AMP + Diphosphate + asptrna  (cytoplasm)
   Genes: (PFA0145c) or (PFE0715w)

38. Glycyl-tRNA synthetase (GLYTRS), EC 6.1.1.14
   ATP + Glycine + tRNA_Gly → AMP + Diphosphate + glytrna  (cytoplasm)
   Genes: PF14_0198

39. Lysyl-tRNA synthetase (LYSTRS), EC 6.1.1.6
   ATP + L_Lysine + tRNA_Lys → AMP + Diphosphate + lystrna  (cytoplasm)
   Genes: (PF13_0262) or (PF14_0166)